One subsystem of Published model iRS1563, a genome-scale metabolic model of Zea mays: 2 reactions.
The model file names no subsystems; reactions are grouped by the subsystem or pathway that their identifiers have in BiGG, VMH, KEGG or MetaCyc, so a group may be only a fragment of its pathway.

- NAD+ + Retinol <=> NADH + H+ + Retinal in the cytoplasm. Retinol:NAD+ oxidoreductase, no gene assigned.
- NADP+ + 9-cis-Retinol <=> NADPH + H+ + 9-cis-Retinal in the cytoplasm. rxn11894, no gene assigned.

Subsystem: Retinol metabolism